alpha-L-Fuc-(1->2)-beta-D-Gal-(1->3)-alpha-D-GalNAc-(1->3)-alpha-D-GalNAc-diphospho-ditrans,octacis-undecaprenol (cpd31236) in ModelSEED biochemistry

formula C83H136N2O26P2, charge -2, mass 1640.9013; SMILES CC(=O)N[C@H]1[C@@H](OP(=O)([O-])OP(=O)([O-])OC/C=C(/C)CC/C=C(/C)CC/C=C(/C)CC/C=C(/C)CC/C=C(/C)CC/C=C(/C)CC/C=C(/C)CC/C=C(/C)CC/C=C(\C)CC/C=C(\C)CCC=C(C)C)O[C@H](CO)[C@H](O)[C@@H]1O[C@H]1O[C@H](CO)[C@H](O)[C@H](O[C@@H]2O[C@H](CO)[C@H](O)[C@H](O)[C@H]2O[C@@H]2O[C@@H](C)[C@@H](O)[C@@H](O)[C@@H]2O)[C@H]1NC(C)=O; InChIKey JNHZJPLQKQTBFJ-WDJWUHPUSA-L

Synonyms: alpha-L-Fuc-(1->2)-beta-D-Gal-(1->3)-alpha-D-GalNAc-(1->3)-alpha-D-GalNAc-PP-Und; alpha-L-Fuc-(1->2)-beta-D-Gal-(1->3)-alpha-D-GalNAc-(1->3)-alpha-D-GalNAc-di-trans,octa-cis-undecaprenyl diphosphate; alpha-L-Fuc-(1->2)-beta-D-Gal-(1->3)-alpha-D-GalNAc-(1->3)-alpha-D-GalNAc-diphospho-ditrans,polycis-undecaprenol(2-); alpha-L-fucopyranosyl-(1->2)-beta-D-galactopyranosyl-(1->3)-2-acetamido-2-deoxy-alpha-D-galactopyranosyl-(1->3)-2-acetamido-2-deoxy-1-O-{[({[(2Z,6Z,10Z,14Z,18Z,22Z,26Z,30Z,34E,38E)-3,7,11,15,19,23,27,31,35,39,43-undecamethyltetratetraconta-2,6,10,14,18,22,26,30,34,38,42-undecaen-1-yl]oxy}phosphinato)oxy]phosphinato}-alpha-D-galactopyranose; alpha-L-fucosyl-(1->2)-beta-D-galactosyl-(1->3)-N-acetyl-alpha-D-galactosaminyl-(1->3)-N-acetyl-alpha-D-galactosaminyldiphospho-ditrans,octacis-undecaprenol

KEGG C20625; MetaCyc CPD-15433; ChEBI 73991

Formed in:
- GDP-L-fucose + beta-D-Gal-(1->3)-alpha-D-GalNAc-(1->3)-alpha-D-GalNAc-diphospho-ditrans,octacis-undecaprenol <=> GDP + H+ + alpha-L-Fuc-(1->2)-beta-D-Gal-(1->3)-alpha-D-GalNAc-(1->3)-alpha-D-GalNAc-diphospho-ditrans,octacis-undecaprenol (rxn40236, EC 2.4.1.308)
- UDP + H+ + alpha-D-Gal-(1->3)-(alpha-L-Fuc-(1->2))-beta-D-Gal-(1->3)-alpha-D-GalNAc-(1->3)-alpha-D-GalNAc-diphospho-ditrans,octacis-undecaprenol => UDP-galactose + alpha-L-Fuc-(1->2)-beta-D-Gal-(1->3)-alpha-D-GalNAc-(1->3)-alpha-D-GalNAc-diphospho-ditrans,octacis-undecaprenol (rxn40237, EC 2.4.1.309)
- GDP-beta-L-fucose + beta-D-Gal-(1->3)-alpha-D-GalNAc-(1->3)-alpha-D-GalNAc-diphospho-ditrans,octacis-undecaprenol <=> GDP + H+ + alpha-L-Fuc-(1->2)-beta-D-Gal-(1->3)-alpha-D-GalNAc-(1->3)-alpha-D-GalNAc-diphospho-ditrans,octacis-undecaprenol (rxn40627, EC 2.4.1.308)
Consumed in:
- UDP-D-galactopyranose + alpha-L-Fuc-(1->2)-beta-D-Gal-(1->3)-alpha-D-GalNAc-(1->3)-alpha-D-GalNAc-diphospho-ditrans,octacis-undecaprenol <=> UDP + H+ + alpha-D-Gal-(1->3)-(alpha-L-Fuc-(1->2))-beta-D-Gal-(1->3)-alpha-D-GalNAc-(1->3)-alpha-D-GalNAc-diphospho-ditrans,octacis-undecaprenol (rxn47081, EC 2.4.1.309)
- 2 Acetyl-CoA + alpha-L-Fuc-(1->2)-beta-D-Gal-(1->3)-alpha-D-GalNAc-(1->3)-alpha-D-GalNAc-diphospho-ditrans,octacis-undecaprenol <=> 2 CoA + 3,4-diacetyl-alpha-L-Fuc-(1->2)-beta-D-Gal-(1->3)-alpha-D-GalNAc-(1->3)-alpha-D-GalNAc-PP-Und (rxn60303)